MNXR196222: reaction in the MetaNetX namespace

Reaction: 4-(L-alanin-3-yl)-2-hydroxy-cis,cis-muconate 6-semialdehyde (MNXM1368750) + H(+) (MNXM1) = betalamic acid (MNXM732452) + H2O (WATER)
Mass and charge balanced.
Compounds:
- 4-(L-alanin-3-yl)-2-hydroxy-cis,cis-muconate 6-semialdehyde (MNXM1368750; chebi:57639), C9H10NO6, charge -1, SMILES [NH3+][C@@H](CC(=C/C=O)/C=C(/O)C(=O)[O-])C(=O)[O-]
- H(+) (MNXM1; mnx:PROTON), H, charge 1, SMILES [H+]
- betalamic acid (MNXM732452; chebi:27483), C9H9NO5, charge 0, SMILES O=C/C=C1/C=C(C(=O)O)N[C@H](C(=O)O)C1
- H2O (WATER; mnx:WATER), H2O, charge 0, SMILES [H]O[H]

The same reaction in each source database:
- KEGG R08837: 4,5-seco-Dopa <=> Betalamic acid + H2O
- MetaCyc RXN-8461: 4,5-seco-dopa => H+ + betalamate + H2O
